# The Self-Assembled Peptide Anion Channel (SAP-ACh) Family (TC 1.D.213)

Transporter Classification Database family. Class 1: Channels/Pores; subclass 1.D: Non-Ribosomally Synthesized Channels.

The Self-Assembled Peptide Anion Channel (SAP-ACh) Family

Wanting to mimic a protein α-helical bundle, Ren et al. 2018 developed a modular synthesis of amino acids containing alkylamides at N- and C-termini, exemplified by 60 (see the figure below. X-ray crystal structures of related compounds had shown that the 3 different side chains (R1, R2, and R3) stacked on themselves to give 1D helices, held together by intermolecular C[double bond, length as m-dash]O⋯HN hydrogen bonds (Davis et al. 2020). The former authors hypothesized that such assemblies might pack, using sidechain–sidechain interactions, to give membrane-spanning pores.

(a) Monopeptide 60. (b) Molecular model showing columns of 8 molecules of 60 held together by intermolecular hydrogen-bonds in the red box. (c) Schematic for self-assembled ion channel formed by columns of (60)8 in a lipid membrane. Copyright 2018, American Chemical Society.

Using a combinatorial approach, the authors synthesised and screened 100 monopeptides in an HPTS assay in EYPC liposomes. Over 25 of 100 monopeptides had Ymax values for Cl efflux ≥50% at 5 μM. Further screening at lower ligand concentrations identified two peptides 60 and the parent monopeptide bearing a n-hexyl chain as the best chloride transporters, and both formed ion channels in planar bilayers with specific conductance values of ≈550 fS. In EYPC liposomes the EC50 values for reaching 50% for chloride transport with concomitant pH gradient discharge were quite low: 0.32 μM for 60 and 0.27 μM for the parent monopeptide bearing an n-hexyl chain. A Hill coefficient of n = 3.3 for 60 was consistent with the membrane-active species arising via self-assembly. Finally, both compounds were nitrate-selective transporters, showing a qualitative trend of NO3 > ClO4 > Br > I > Cl.

Molecular models based on crystal structures of analogues indicated that a column of 6–8 molecules of 60 is needed to span a EYPC membrane of 28 Å. Molecular dynamics simulations showed that (1) R1, R2 and R3 side chains, which were superimposable in the starting structure, became less organised (2) all 8 molecules of 60 remained H-bonded to one another and (3) trimeric bundles of (60)8 columns were stable. The authors suggested that these persistent H-bonded columns can self-associate using sidechain–sidechain interactions to generate a membrane-active channel.

The liposome and planar bilayer experiments and MD calculations established that low molecular weight compounds 60 and other monopeptide analogues are potent anion transporters that form self-assembled ion channels in the membrane. The combinatorial synthesis and screening of such “easy-to-make” monopeptides is a promising strategy to rapidly identify anion transporters.

Halogen bonds are noncovalent interactions wherein Lewis acidic halogens use σ* orbitals to pair with Lewis bases. Jentzsch and Matile 2015 introduced halogen bonds in synthetic ion channels, using rigid-rods with iodine atoms located along the rod to facilitate anion transport. Ren et al. 2018 extended this concept with a self-assembly approach, which benefits from combinatorial synthesis and screening of channel candidates (see the figure below). As often occurs, the authors were guided by evaluating crystal structures. Zeng's group had found that lipophilic monopeptides with N-terminal FMOC groups form H-bonded chains in the solid state. The three subunits always stacked with their own identical subunits to give supramolecular structures that featured columns of co-linear FMOC groups. The authors reasoned that replacing FMOC with a tetrafluoroiodobenzyl group would enable hydrogen-bonded assembly in the lipid membrane of 6–7 monomers to give a path lined with electron-deficient iodines. As depicted below, these evenly spaced iodines would enable anions to cross the bilayer by hopping along halogen-bonding sites.

(a) Self-assembled peptide channels 61. Anions move along a self-assembled path containing spaced tetrafluoroiodobenzyl groups, which allow for halogen bonding interactions.